UBASH3A (ubiquitin associated and SH3 domain containing A)
Signalling relations curated in SPIKE. Organism: Homo sapiens.

Interacts with: UBC [PMID 17599067]; PRKN [PMID 17599067]; ALK (Y2H) [PMID 17145710]